MNXR105579: Amino Acid-Polyamine-Organocation (APC)

Reaction: L-homoserine [side 1] + L-tyrosine [side 2] = L-homoserine [side 2] + L-tyrosine [side 1]
Mass and charge balanced. Transport between compartments.
Compounds:
- L-homoserine (MNXM353; chebi:57476), C4H9NO3, charge 0, SMILES [NH3+][C@@H](CCO)C(=O)[O-]
- L-tyrosine (MNXM76; chebi:58315), C9H11NO3, charge 0, SMILES [NH3+][C@@H](CC1=CC=C(O)C=C1)C(=O)[O-]
EC numbers: 2.A.3.8.1

The same reaction in each source database:
- BiGG r1633 (Amino Acid-Polyamine-Organocation (APC)): L-Tyrosine [cytosol] + L-Homoserine [extracellular] = L-Homoserine [cytosol] + L-Tyrosine [extracellular]
- VMH r1633: L-homoserine [cytosol] + L-tyrosine [extracellular] => L-homoserine [extracellular] + L-tyrosine [cytosol]
